Fbxo30, Slbp mouse PMID:30980108
Organism: Mus musculus
Type: Gene Ontology causal activity model

Activities:
1. activity of Fbxo30 [mutant phenotype: PMID 30980108]
   occurs in: oocyte [PMID 30980108]
   is causally upstream of or within chromosome segregation [mutant phenotype: PMID 30980108]

2. activity of Fbxo30 [direct assay: PMID 30980108]
   occurs in: oocyte [PMID 30980108]

3. activity of Fbxo30 [mutant phenotype: PMID 30980108]
   is causally upstream of or within chromosome condensation [mutant phenotype: PMID 30980108]

4. activity of Fbxo30 [mutant phenotype: PMID 30980108]
   is causally upstream of or within chromatin organization [mutant phenotype: PMID 30980108]

5. activity of Fbxo30 [mutant phenotype: PMID 30980108]
   is causally upstream of or within gene expression [mutant phenotype: PMID 30980108]

6. protein binding, enabled by Fbxo30 [physical interaction: PMID 30980108]

7. protein binding, enabled by Slbp [physical interaction: PMID 30980108]

Gene products: Fbxo30, Slbp